Relations of Homo sapiens ZNF252P in Comparative Toxicogenomics Database, through Pathway Commons

ZNF252P is affected by (-)-epigallocatechin 3-gallate [PMID 22079256]; Resveratrol [PMID 23557933]; aristolochic acid A [PMID 33212167]; bisphenol A [PMID 25047013, 29275510]; chromium(6+) [PMID 30690063]; cyclosporin A [PMID 27989131]; diethylstilbestrol [PMID 36621641]; methylmercury chloride [PMID 28001369]; nickel atom [PMID 23195993]; potassium chromate [PMID 22079256, 22714537]; sodium arsenite [PMID 22714537, 28595984, 34032870]; sunitinib [PMID 31533062]; torcetrapib [PMID 23228038]; valproic acid [PMID 24383497, 25979313, 28001369, 29154799]; vorinostat [PMID 27188386].